Organism: Homo sapiens
Source: HPA subcellular, additional location

Members (3):
1. GABRA5, ILK, PTPN11

Category: Actin filaments;Cytosol;Nucleoplasm